Increase, platelet aggregation leads to Inhibit, gastric ulcer formation
Key event relationship 1474, AOP-Wiki
Upstream event: Increase, platelet aggregation
Downstream event: Inhibit, gastric ulcer formation

Part of:
- Gastric ulcer formation (AOP 217)